Pathway: L-arginine biosynthesis
Organism: Komagataella phaffii (strain GS115 / ATCC 20864) (Yeast) (Pichia pastoris)

Class: Amino-acid biosynthesis

Sub-pathway: L-ornithine and N-acetyl-L-glutamate from L-glutamate and N(2)-acetyl-L-ornithine (cyclic)
Step 1 of 1: Arginine biosynthesis bifunctional protein ArgJ, mitochondrial, gene PAS_chr3_0176, UniProt C4R3R8, EC 2.3.1.35, 2.3.1.1
  N(2)-acetyl-L-ornithine + L-glutamate = N-acetyl-L-glutamate + L-ornithine [RHEA:15349]
  L-glutamate + acetyl-CoA = N-acetyl-L-glutamate + CoA + H(+) [RHEA:24292]
  Location: Mitochondrion matrix
  Function: Catalyzes two activities which are involved in the cyclic version of arginine biosynthesis: the synthesis of acetylglutamate from glutamate and acetyl-CoA, and of ornithine by transacetylation between acetylornithine and glutamate.
  Evidence for the pathway: by sequence model

Sub-pathway: N(2)-acetyl-L-ornithine from L-glutamate
Step 1 of 4: Arginine biosynthesis bifunctional protein ArgJ, mitochondrial, gene PAS_chr3_0176, UniProt C4R3R8, EC 2.3.1.35, 2.3.1.1
  N(2)-acetyl-L-ornithine + L-glutamate = N-acetyl-L-glutamate + L-ornithine [RHEA:15349]
  L-glutamate + acetyl-CoA = N-acetyl-L-glutamate + CoA + H(+) [RHEA:24292]
  Location: Mitochondrion matrix
  Function: Catalyzes two activities which are involved in the cyclic version of arginine biosynthesis: the synthesis of acetylglutamate from glutamate and acetyl-CoA, and of ornithine by transacetylation between acetylornithine and glutamate.
  Evidence for the pathway: by sequence model
